Maintenance in Yarrowia lipolytica CLIB122
Subsystem of OptFlux repository model iYali4, a genome-scale metabolic model of Yarrowia lipolytica CLIB122. It holds 1 reaction and 1 gene.

- H2O_H2O [cytoplasm] + ATP_C10H16N5O13P3 [cytoplasm] → phosphate_H3O4P [cytoplasm] + ADP_C10H15N5O10P2 [cytoplasm] + H+_p+1 [extracellular]. ATPase, cytosolic (EC 3.6.1.5), encoded by YALI0B22066g.